Participants:
- (R)-carnitine (outside): CHEBI:16347; formula C7H15NO3, charge 0; SMILES C[N+](C)(C)C[C@H](O)CC(=O)[O-]
- Na(+) [sodium(1+)] (outside): CHEBI:29101; formula Na, charge 1; SMILES [Na+]
- (R)-carnitine (inside): CHEBI:16347; formula C7H15NO3, charge 0; SMILES C[N+](C)(C)C[C@H](O)CC(=O)[O-]
- Na(+) [sodium(1+)] (inside): CHEBI:29101; formula Na, charge 1; SMILES [Na+]
Reaction SMILES (left to right): C[N+](C)(C)C[C@H](O)CC(=O)[O-].[Na+]>>C[N+](C)(C)C[C@H](O)CC(=O)[O-].[Na+]
Status: approved, transport across a membrane, chemically balanced.

Enzymes curated in Swiss-Prot (6 proteins, 4 organisms):
- Homo sapiens (Human): SLC22A5, Organic cation/carnitine transporter 2 (O76082; experimental; PMID:10454528, PMID:10525100, PMID:17509700, PMID:17855766, PMID:20722056, PMID:33124720); SLC22A4, Solute carrier family 22 member 4 (Q9H015; curator inference; PMID:10215651, PMID:16729965)
- Mus musculus (Mouse): Slc22a5, Organic cation/carnitine transporter 2 (Q9Z0E8; experimental; PMID:10454528, PMID:20722056); Slc22a4, Solute carrier family 22 member 4 (Q9Z306; curator inference; PMID:11010964)
- Rattus norvegicus (Rat): Slc22a5, Organic cation/carnitine transporter 2 (O70594; experimental; PMID:10454528)
- Papio anubis (Olive baboon): SLC22A4, Solute carrier family 22 member 4 (A9CB25; by similarity)

Literature: PMID:33124720, PMID:10525100, PMID:10966938

These participants make up RHEA:72091: (R)-carnitine(out) + Na(+)(out) = (R)-carnitine(in) + Na(+)(in)
Cross-references: Reactome R-HSA-165026.4; Reactome R-HSA-549297.4
